Left side:
- nonan-2-one: CHEBI:77927; formula C9H18O, charge 0; SMILES CCCCCCCC(C)=O
- NADP(+) [NADP(3−)]: CHEBI:58349; formula C21H25N7O17P3, charge -3; SMILES NC(=O)c1ccc[n+]([C@@H]2O[C@H](COP(=O)([O-])OP(=O)([O-])OC[C@H]3O[C@@H](n4cnc5c(N)ncnc54)[C@H](OP(=O)([O-])[O-])[C@@H]3O)[C@@H](O)[C@H]2O)c1
Right side:
- (3E)-nonen-2-one [(3E)-3-nonen-2-one]: CHEBI:133457; formula C9H16O, charge 0; SMILES CCCCC/C=C/C(C)=O
- NADPH [NADPH(4−)]: CHEBI:57783; formula C21H26N7O17P3, charge -4; SMILES NC(=O)C1=CN([C@@H]2O[C@H](COP(=O)([O-])OP(=O)([O-])OC[C@H]3O[C@@H](n4cnc5c(N)ncnc54)[C@H](OP(=O)([O-])[O-])[C@@H]3O)[C@@H](O)[C@H]2O)C=CC1
- H(+) [hydron]: CHEBI:15378; formula H, charge 1; SMILES [H+]
Reaction SMILES (left to right): CCCCCCCC(C)=O.NC(=O)C1=CC=C[N+]([C@@H]2O[C@H](COP(=O)([O-])OP(=O)([O-])OC[C@H]3O[C@@H](N4C=NC5=C4N=CN=C5N)[C@H](OP(=O)([O-])[O-])[C@@H]3O)[C@@H](O)[C@H]2O)=C1>>CCCCC/C=C/C(C)=O.NC(=O)C1=CN([C@@H]2O[C@H](COP(=O)([O-])OP(=O)([O-])OC[C@H]3O[C@@H](N4C=NC5=C4N=CN=C5N)[C@H](OP(=O)([O-])[O-])[C@@H]3O)[C@@H](O)[C@H]2O)C=CC1.[H+]
Status: approved, chemically balanced.

Enzymes curated in Swiss-Prot (8 proteins, 7 organisms):
- Homo sapiens (Human): AKR1B15, Aldo-keto reductase family 1 member B15 (C9JRZ8; experimental; PMID:26222439); PTGR1, Prostaglandin reductase 1 (Q14914; physiological direction right-to-left; experimental; PMID:25619643)
- Rattus norvegicus (Rat): Ptgr1, Prostaglandin reductase 1 (P97584; physiological direction right-to-left; experimental; PMID:11524419)
- Bos taurus (Bovine): PTGR1, Prostaglandin reductase 1 (Q3SZJ4; physiological direction right-to-left; by similarity)
- Cavia porcellus (Guinea pig): Ptgr1, Prostaglandin reductase 1 (Q9EQZ5; physiological direction right-to-left; by similarity)
- Mus musculus (Mouse): Ptgr1, Prostaglandin reductase 1 (Q91YR9; physiological direction right-to-left; by similarity)
- Oryctolagus cuniculus (Rabbit): PTGR1, Prostaglandin reductase 1 (Q28719; physiological direction right-to-left; by similarity)
- Sus scrofa (Pig): PTGR1, Prostaglandin reductase 1 (Q29073; physiological direction right-to-left; by similarity)

Literature: PMID:11524419, PMID:25619643

These participants make up RHEA:50616: nonan-2-one + NADP(+) = (3E)-nonen-2-one + NADPH + H(+)
